an octanoyl-[acp domain within a fatty acid synthase] (cpd48850) in ModelSEED biochemistry

formula C22H40N3O9PR2S, charge 0; SMILES *[NH2+][C@@H](COP(=O)([O-])OCC(C)(C)[C@@H](O)C(=O)NCCC(=O)NCCSC(=O)CCCCCCC)C(*)=O

MetaCyc Octanoyl-TYPE-I-FAS-ACPs

Consumed in:
- NADP + an octanoyl-[acp domain within a fatty acid synthase] <=> NADPH + H+ + a (2E)-oct-2-enoyl-[acp domain within a fatty acid synthase] (rxn57565)
- H+ + Malonyl-CoA + an octanoyl-[acp domain within a fatty acid synthase] <=> CoA + CO2 + a 3-oxodecanoyl-[acp domain within a fatty acid synthase] (rxn57845)